Organism: Bradyrhizobium sp. BTAi1
Source: RegPrecise 3
Regulator type: Transcription factor
Regulation mode: repressor (activator)
Size: 44 genes in 20 operons
Method: comparative genomics reconstruction; positions are relative to the first gene's start codon

Regulated operons:
Operon napE-napD-napA-napB-napC
  Site: GCCTTGATCCACGTCAACGC at -103 (score 5.2)
  napE (BBta_1864): Periplasmic nitrate reductase component NapE
  napD (BBta_1863): Periplasmic nitrate reductase component NapD
  napA (BBta_1862): Periplasmic nitrate reductase precursor (EC 1.7.99.4)
  napB (BBta_1861): Nitrate reductase cytochrome c550-type subunit
  napC (BBta_1860): Cytochrome c-type protein NapC
Operon aadR
  Site: CATTTGATTTGAATCAATCG at -82 (score 5.2)
  aadR (BBta_5746): Nitrogen fixation and oxygen response transcriptional regulator AadR, Crp family
Operon ppsA
  Site: CGCTTGATCTTCCGCAAGTC at -76 (score 4.4)
  ppsA (BBta_6481): Phosphoenolpyruvate synthase (EC 2.7.9.2)
Operon adhP-COG2187
  Site: ACCTTGACAGACATCAAGCC at -75 (score 4.8)
  adhP (BBta_5755): Predicted alcohol dehydrogenase (EC 1.1.1.1), zinc containing
  COG2187 (BBta_5756): Predicted kinase
Operon ccoN-ccoO-ccoP
  Site: AACTTGATTTCGATCAATTC at -100 (score 5.2)
  ccoN (BBta_2792): Cytochrome c oxidase subunit CcoN (EC 1.9.3.1)
  ccoO (BBta_2793): Cytochrome c oxidase subunit CcoO (EC 1.9.3.1)
  ccoP (BBta_2794): Cytochrome c oxidase subunit CcoP (EC 1.9.3.1)
Operon ccoG-ccoH-ccoI-ccoS
  Site: CAATTGAGCTGGATCAACTG at -86 (score 5.1)
  ccoG (BBta_2795): Type cbb3 cytochrome oxidase biogenesis protein CcoG, involved in Cu oxidation
  ccoH (BBta_2796): Type cbb3 cytochrome oxidase biogenesis protein CcoH
  ccoI (BBta_2797): Type cbb3 cytochrome oxidase biogenesis protein CcoI; Copper-translocating P-type ATPase (EC 3.6.3.4)
  ccoS (BBta_2798): Type cbb3 cytochrome oxidase biogenesis protein CcoS, involved in heme b insertion
Operon ompW
  Site: CGATTGATCGAGATCAAATC at -108 (score 5.4)
  ompW (BBta_0946): Outer membrane protein W precursor
Operon adhA
  Site: CTTTTGATACCGATCAAGAC at -70 (score 4.6)
  adhA (BBta_5308): Alcohol dehydrogenase (EC 1.1.1.1), zinc containing
Operon nosR-nosZ-nosD-nosF-nosY-nosL-nosX
  Site: TGTTTGATCCAGCGCAACGT at -182 (score 4.7)
  nosR (BBta_6007): Nitrous oxide reductase maturation protein NosR
  nosZ (BBta_6008): Nitrous-oxide reductase (EC 1.7.99.6)
  nosD (BBta_6009): Nitrous oxide reductase maturation protein NosD
  nosF (BBta_6010): Nitrous oxide reductase maturation protein NosF (ATPase)
  nosY (BBta_6011): Nitrous oxide reductase maturation transmembrane protein NosY
  nosL (BBta_6012): Nitrous oxide reductase maturation protein, outer-membrane lipoprotein NosL
  nosX (BBta_6013): Nitrous oxide reductase maturation periplasmic protein NosX
Operon bchE
  Site: CGTTTGAGCCAGATCAATTT at -76 (score 5.3)
  bchE (BBta_6404): Mg-protoporphyrin IX monomethyl ester oxidative cyclase (EC 1.14.13.81)
Operon hemN
  Sites: ACTTTGAGGAAGCGCAAAGT at -161 (score 4.1); GCTTTGAGCAGGCTCAAGGC at -88 (score 4.7)
  hemN (BBta_6824): Coproporphyrinogen III oxidase, oxygen-independent (EC 1.3.99.22)
Operon blr6062
  Site: CGATTGATTCAAATCAAATG at -77 (score 5.2)
  blr6062 (BBta_5747): Putative cytochrome C6 precursor
Operon RPA1090
  Site: CCATTGACATAGCTCAACCG at -133 (score 4.7)
  RPA1090 (BBta_3690): Predicted transcriptional regulator, Crp family
Operon bll2758
  Site: GGATTGAGCTAGATCAAGCG at -84 (score 5.4)
  bll2758 (BBta_2787): Predicted transcriptional regulator, two-component, OmpR family
Operon mhpA-mhpB
  Site: CCTTTGATCCAGATCAAGCG at -52 (score 5.8)
  mhpA (BBta_2733): Protocatechuate 4,5-dioxygenase alpha chain (EC 1.13.11.8)
  mhpB (BBta_2734): Protocatechuate 4,5-dioxygenase beta chain (EC 1.13.11.8)
Operon BBta_5758-BBta_5757
  Sites: GAATTGACCCAGGTCAAAGG at -109 (score 5.3); TCATTGATGCAGCTCAAGGC at -75 (score 5.1)
  BBta_5758: hypothetical protein
  BBta_5757: Polyhydroxyalkanoic acid synthase
Operon nirK-nirV
  Site: TGCTTGTTGCAGCACAAACA at -84 (score 3.9)
  nirK (BBta_6826): Copper-containing nitrite reductase (EC 1.7.2.1)
  nirV (BBta_6827): Nitrite reductase accessory protein NirV
Operon hspC2
  Site: CATTTGATCGTGATCAATCT at -153 (score 5.2)
  hspC2 (BBta_3527): Small heat shock protein
Operon ctaC-ctaD-ctaB-ctaX-ctaG-ctaE
  Site: GCATTGCGATAGATCAAGAA at -181 (score 4.2)
  ctaC (BBta_0828): Cytochrome c oxidase polypeptide II (EC 1.9.3.1)
  ctaD (BBta_0829): Cytochrome c oxidase polypeptide I (EC 1.9.3.1)
  ctaB (BBta_0830): Heme O synthase, protoheme IX farnesyltransferase (EC 2.5.1.-) COX10-CtaB
  ctaX (BBta_0831): Hypothetical protein in cta gene cluster
  ctaG (BBta_0832): Cytochrome oxidase biogenesis protein Cox11-CtaG, copper delivery to Cox1
  ctaE (BBta_0833): Cytochrome c oxidase polypeptide III (EC 1.9.3.1)
Operon bsr3073
  Site: CGGTTGTTCCAGATCAATGA at -90 (score 4.9)
  bsr3073 (BBta_3726): Conserved hypothetical protein

Regulon: FnrN/FixK/AadR regulon
Biological process: Oxidative stress response; Nitrogen fixation
Effector: Oxygen
Regulator family: CRP
Regulator locus tag: BBta_p0192, BBta_2786, BBta_7770, BBta_7767, BBta_7766, BBta_5746
Regulog: FnrN/FixK/AadR - Rhizobiales
